Interplay between p62-mediated autophagy and the cGAS-STING-mediated DNA sensing pathway
The Multifunctional Protein p62 and Its Mechanistic Roles in Cancers. Shunbin Ning, et al. Curr Cancer Drug Targets. ;19(6):468-478. PMC8052633, F3

Oxidative stress triggers DNA damage in the nucleus and mitochondria. DNA fragments are then released into the cytoplasm, where they induce p62-mediated selective autophagy through different mechanisms and the cGAS-STING-mediated DNA sensing innate immune pathway. The kinases ULK1 and TBK1 play dual roles in these two pathways. ULK1 phosphorylates both mTOR and p62 for autophagy induction as well as STING for downstream IFN-I immune response. TBK1 phosphorylates both STING and IRF3, as well as p62. In turn, p62-mediated selective autophagy impairs cGAS-STING signaling by selectively promoting degradation of STING and p62 (p62 promotes production of DNA fragments by inhibiting DNA repair), and by interacting of Beclin1 with cGAS leading to blockage of cGAMP synthesis.

Possible Homo sapiens genes, matched automatically to the figure's text: CGAS, ATM, ULK1, TBK1, MTOR, IRF3
